Glyoxylate and dicarboxylate metabolism in Streptomyces albus J1074
Subsystem of Salb-GEM, a genome-scale metabolic model of Streptomyces albus J1074. It holds 8 reactions and 7 genes.
The model file names no subsystems; reactions are grouped by the subsystem or pathway that their identifiers have in BiGG, VMH, KEGG or MetaCyc, so a group may be only a fragment of its pathway.

1. 2-dehydro-3-deoxy-phosphogluconate aldolase, EC 4.1.2.16
   4-Hydroxy-2-oxoglutarate ⇌ Glyoxylate + Pyruvate  (cytoplasm)
   Genes: XNR_4585
   Note: Included by getModelFromHomology

2. Glycine:2-oxoglutarate aminotransferase, EC 2.6.1.4, 2.6.1.44
   2-Oxoglutarate + Glycine ⇌ L-Glutamate + Glyoxylate  (cytoplasm)
   Genes: XNR_4963
   Note: Additional reactions based on new genes from KEGG

3. N-Formyl-L-glutamate amidohydrolase, EC 3.5.1.68
   N-formyl-L-glutamate + H2O ⇌ Formate + L-Glutamate  (cytoplasm)
   Genes: XNR_0369
   Note: Additional reactions based on new genes from KEGG

4. glycolate:NADP+ oxidoreductase, EC 1.1.1.79
   Glycolate + NADP+ ⇌ Glyoxylate + H+ + NADPH  (cytoplasm)
   Genes: XNR_3914
   Note: Additional reactions based on new genes from KEGG

5. L-Serine:glyoxylate aminotransferase, EC 2.6.1.45
   Glyoxylate + L-Serine ⇌ Glycine + Hydroxypyruvate  (cytoplasm)
   Genes: XNR_4963
   Note: Additional reactions based on new genes from KEGG

6. glycine oxidase/deaminase, EC 1.4.3.19
   Glycine + H2O + O2 → Glyoxylate + Hydrogen peroxide + Ammonium  (cytoplasm)
   Genes: XNR_0297
   Note: Included by getModelFromHomology

7. Glycolate oxidase, EC 1.1.3.15
   Glycolate + O2 → Glyoxylate + Hydrogen peroxide  (cytoplasm)
   Genes: XNR_1799
   Note: Included by getModelFromHomology

8. (R)-Methylmalonyl-CoA CoA-carbonylmutase, EC 5.4.99.2
   (R)-Methylmalonyl-CoA ⇌ Succinyl-CoA  (cytoplasm)
   Genes: XNR_4666
   Note: Additional reactions based on new genes from KEGG